Left side:
- 2-all-trans-nonaprenylphenol: CHEBI:84510; formula C51H78O, charge 0; SMILES CC(C)=CCC/C(C)=C/CC/C(C)=C/CC/C(C)=C/CC/C(C)=C/CC/C(C)=C/CC/C(C)=C/CC/C(C)=C/CC/C(C)=C/Cc1ccccc1O
- NADPH [NADPH(4−)]: CHEBI:57783; formula C21H26N7O17P3, charge -4; SMILES NC(=O)C1=CN([C@@H]2O[C@H](COP(=O)([O-])OP(=O)([O-])OC[C@H]3O[C@@H](n4cnc5c(N)ncnc54)[C@H](OP(=O)([O-])[O-])[C@@H]3O)[C@@H](O)[C@H]2O)C=CC1
- O2 [dioxygen]: CHEBI:15379; formula O2, charge 0; SMILES O=O
- H(+) [hydron]: CHEBI:15378; formula H, charge 1; SMILES [H+]
Right side:
- 3-(all-trans-nonaprenyl)benzene-1,2-diol: CHEBI:84517; formula C51H78O2, charge 0; SMILES CC(C)=CCC/C(C)=C/CC/C(C)=C/CC/C(C)=C/CC/C(C)=C/CC/C(C)=C/CC/C(C)=C/CC/C(C)=C/CC/C(C)=C/Cc1cccc(O)c1O
- NADP(+) [NADP(3−)]: CHEBI:58349; formula C21H25N7O17P3, charge -3; SMILES NC(=O)c1ccc[n+]([C@@H]2O[C@H](COP(=O)([O-])OP(=O)([O-])OC[C@H]3O[C@@H](n4cnc5c(N)ncnc54)[C@H](OP(=O)([O-])[O-])[C@@H]3O)[C@@H](O)[C@H]2O)c1
- H2O [water]: CHEBI:15377; formula H2O, charge 0; SMILES O
Reaction SMILES (left to right): CC(C)=CCC/C(C)=C/CC/C(C)=C/CC/C(C)=C/CC/C(C)=C/CC/C(C)=C/CC/C(C)=C/CC/C(C)=C/CC/C(C)=C/CC1=CC=CC=C1O.NC(=O)C1=CN([C@@H]2O[C@H](COP(=O)([O-])OP(=O)([O-])OC[C@H]3O[C@@H](N4C=NC5=C4N=CN=C5N)[C@H](OP(=O)([O-])[O-])[C@@H]3O)[C@@H](O)[C@H]2O)C=CC1.O=O.[H+]>>CC(C)=CCC/C(C)=C/CC/C(C)=C/CC/C(C)=C/CC/C(C)=C/CC/C(C)=C/CC/C(C)=C/CC/C(C)=C/CC/C(C)=C/CC1=CC=CC(O)=C1O.NC(=O)C1=CC=C[N+]([C@@H]2O[C@H](COP(=O)([O-])OP(=O)([O-])OC[C@H]3O[C@@H](N4C=NC5=C4N=CN=C5N)[C@H](OP(=O)([O-])[O-])[C@@H]3O)[C@@H](O)[C@H]2O)=C1.[H]O[H]
Status: approved, chemically balanced.

Literature: PMID:23709220, PMID:27822549

These participants make up RHEA:56112: 2-all-trans-nonaprenylphenol + NADPH + O2 + H(+) = 3-(all-trans-nonaprenyl)benzene-1,2-diol + NADP(+) + H2O
Gene Ontology function: GO:0019168 2-polyprenylphenol 6-hydroxylase activity
Cross-references: MetaCyc RXN-9239
Specific form of: a 2-(all-trans-polyprenyl)phenol + NADPH + O2 + H(+) = a 3-(all-trans-polyprenyl)benzene-1,2-diol + NADP(+) + H2O (RHEA:55892)
